Pathway figure: Status-dependent regulation of Kyoto Encyclopedia of Genes and Genomes pathway hsa05012 Parkinson’s disease at the cross-tissue level
Paper: Increased longevity due to sexual activity in mole-rats is associated with transcriptional changes in the HPA stress axis. Arne Sahm, et al. eLife. 2021;10:e57843. PMC8012063, Figure 4—figure supplement 6
Possible Homo sapiens genes, matched automatically to the figure's text: HMBS, MFAP1, AMPH, PRKACG, PRKAR1A, PRKAR2A, PRKAR2B, PRKACA, PRKACB, PRKAR1B, TH, EPHA8, SULT1E1

Caption: The signal is mainly driven by the differential expression of the mitochondrial respiratory chain. Green/red color depicts the cross-tissue log2-fold-change (see legend for scale) with direction breeder/non-breeder.
